Stress-induced premature senescence (SIPS) signaling pathway
Exploiting tumor cell senescence in anticancer therapy. Minyoung Lee, et al. BMB Rep. 2014 Feb;47(2):51-59. PMC4163898, F1

Stress-induced premature senescence (SIPS) signaling pathway. A variety of stimuli, such as telomere erosion, DNA damage, oncogene activation, oxidative stress, anticancer drugs and ionizing radiation, induce cell-cycle arrest and transcription of senescence-associated genes. Senescence signaling and growth arrest-response signaling pathways have been shown to overlap. Upon sensing senescence signals, the cell cycle checkpoint machinery can force the cell to exit the cell cycle via the CDK4 inhibitor p16 and the MDM2 inhibitor ARF. Senescence-inducing stimuli lead to upregulation of p21, which blocks the cyclin D/CDK4-mediated hyperphosphorylation of pRb, and provokes cell cycle arrest and, ultimately, cellular senescence. Alternatively, these events induce ARF, which blocks the activity of the p53 inhibitor MDM2 and thereby activates p53. One of the characteristics of senescent cells is a change in morphology, such as enlargement, flattening, and increased granularity. In addition, senescent cells or tissue exhibit increased activity of senescence-associated β-galactosidase (SA-β-gal), a reliable biomarker of senescence.

Possible Homo sapiens genes, matched automatically to the figure's text: CDK6, CDK4, ATM, ATR, MDM2
